Automatic matches of the figure's words to Homo sapiens gene names (unchecked): WNT10A, PHB2, HNF4A, RAB18, TRMT112, TRMT1
Automatic matches of the figure's words to Mus musculus gene names (unchecked): Wnt10a, Phb2, Hnf4a, Rab18, Trmt112, Trmt1

Caption: Merged network pathway analysis of proteins involved in cellular assembly and organization, cellular compromise, and protein folding that were identified in cytoplasmic fraction. Proteins shaded in green indicate a 2-fold or greater decrease in abundance, and proteins shaded in red correspond to a 2-fold or greater increase in the cytoplasmic fraction of HRSV-infected cells. The color intensity denotes the degree of abundance. Proteins in white are those identified through the Ingenuity Pathways Knowledge Base. The shapes denote the molecular class of the protein. A solid line indicates a direct interaction, and a dashed line indicates an indirect interaction. The yellow lines denote the linkage between the pathways through NF-κB and STAT1 signaling. A full explanation of lines and relationships is provided in supplemental Fig. 3.
Paper: Quantitative Proteomic Analysis of A549 Cells Infected with Human Respiratory Syncytial Virus. Diane C. Munday, et al. Mol Cell Proteomics. 2010 Nov;9(11):2438-2459. PMC2984239, F5
Pathway figure: Merged network pathway analysis of proteins involved in cellular assembly and organization, cellular compromise, and protein folding that were identified in cytoplasmic fraction
